Oxidation of membrane lipids leads to Inflamatory events in light-exposed tissues
Key event relationship 1850, AOP-Wiki
Upstream event: Oxidation of membrane lipids
Downstream event: Inflamatory events in light-exposed tissues

Taxa (evidence): human (high)
Life stages: All life stages (high)
Sex: Mixed (high)

Part of:
- Adverse outcome pathway on photochemical toxicity initiated by light exposure (AOP 282)

Description:
Oxidation of membrane lipids can lead to inflammatory events via oxidative damage of cellular membranes and increases in expression of pro-inflammatory cytokines.

Biological plausibility:
Lipid peroxidation in cellar membrane is an oxidative damage of cellular membrane, and viability of cells decreases by lipid peroxidation of photoreactive chemicals (Castell et al., 1994).

Empirical evidence:
Increases in lipid peroxidation and inflammatory-related cytokines were observed in the murine skin, and naringenin, an anti-oxidant, attenuated these increases in a dose-dependent manner (Martinez et al., 2015).
Benzoyl peroxide, a ROS generator, led to lipid peroxidation and GSH depletion, and the changes caused the gene expression of pro-inflammatory cytokines in human keratinocytes (Valacchi et al., 2001).

Taxonomic applicability:
Chemicals: This KER applies to a wide range of chemicals. The chemicals generate ROS under exposure to light (290-700 nm) (ICH, 2014, Onoue and Tsuda, 2006).
Sex: This KER applies to both males and females.
Life stages: The relevant life stages for this KER are all life stages after born.
Taxonomic: This KER mainly applies to human.

References:
Castell JV, Gomez-Lechon MJ, Grassa C, Martinez LA, Miranda MA, Tarrega P. Photodynamic lipid peroxidation by the photosensitizing nonsteroidal antiinflammatory drugs suprofen and tiaprofenic acid. Photochem Photobiol. 1994;59:35-9.
ICH. ICH Guideline S10 Guidance on Photosafety Evaluation of Pharmaceuticals.: International Council on Harmonisation of Technical Requirements for Registration of Pharmaceuticals for Human Use; 2014.
Martinez RM, Pinho-Ribeiro FA, Steffen VS, Caviglione CV, Vignoli JA, Barbosa DS, et al. Naringenin Inhibits UVB Irradiation-Induced Inflammation and Oxidative Stress in the Skin of Hairless Mice. Journal of natural products. 2015;78:1647-55.
Onoue S, Tsuda Y. Analytical studies on the prediction of photosensitive/phototoxic potential of pharmaceutical substances. Pharmaceutical research. 2006;23:156-64.
Valacchi G, Rimbach G, Saliou C, Weber SU, Packer L. Effect of benzoyl peroxide on antioxidant status, NF-kappaB activity and interleukin-1alpha gene expression in human keratinocytes. Toxicology. 2001;165:225-34.